# hsa-miR-95-3p

Organism: Homo sapiens
Source: DIANA-TarBase

Experimentally supported targets (30):
ADAMTS2, ADAR, ANXA4, ARFGAP3, BAG2, CANX, CGNL1, CLIP1, ECI1, EID1, EIF3A, FOSB, GPALPP1, KRIT1, LYSMD3, MYH9, NDUFA9, NSD2, OSBPL9, PHLDA1, QKI, RABGAP1L, RNF213, SCAF4, SLC16A6,
SNTB2, TLNRD1, TMEM243, UQCC6, UTP14A
